12-(S)-hydroxy-5,8,10,14-eicosatetraenoic acid receptor
KEGG ortholog K08406
Symbol: GPR31

[Functional classification]
  KEGG Orthology (KO) > Brite Hierarchies > Protein families: signaling and cellular processes > G protein-coupled receptors
  G protein-coupled receptors > Rhodopsin family > Lipid > HETE and oxoETE

[Genes in model organisms]
  Homo sapiens (human): GPR31
  Mus musculus (house mouse): Gpr31b
  Rattus norvegicus (rat): Gpr31

[References]
  Zingoni A et al. Isolation and chromosomal localization of GPR31, a human gene encoding a putative G protein-coupled receptor. Genomics 42:519-23 (1997) PMID:9205127
